A human disease entry

Pathogens
Mucor racemosus
Mucor circinelloides
Mucor ramosissimus
Mucor indicus
Mucor hiemalis
Rhizopus arrhizus
Rhizopus rhizopodiformis
Rhizopus azygosporus
Rhizopus stolonifer
Rhizopus schipperae
Rhizopus microsporus
Rhizomucor pusillus
Absidia corymbifera
Apophysomyces elegans
Cunninghamella bertholletiae
Saksenaea vasiformis
Cokeromyces recurvatus

Drugs
Amphotericin B
Isavuconazonium sulfate

This disease is Mucormycosis.
KEGG disease H02033
Category: Fungal infectious disease

The class Zygomycetes is divided into two orders, Mucorales and Entomophthorales. These two orders produce dramatically different infections. Genera from the order Mucorales cause an angioinvasive infection called mucormycosis. Infection sites include the lungs, rhinocerebral spaces, sinuses, soft tissue, skin, gastrointestinal tract and bloodstream. Genera from the order Entomophthorales produce a chronic subcutaneous infection called entomophthoramycosis in immunocompetent patients.

Parent group
Zygomycosis

Classification
Human diseases in ICD-11 classification > 01 Certain infectious or parasitic diseases > Mycoses > 1F2C  Mucormycosis
Genome-based classification of infectious diseases > Fungal infections (mycosis) > Infections caused by other fungi

Cross-references
ICD-11: 1F2C
MeSH: D009091 D020096

References
Mendoza L et al. Human Fungal Pathogens of Mucorales and Entomophthorales. Cold Spring Harb Perspect Med 5:a019562 (2014) doi:10.1101/cshperspect.a019562
Prabhu RM and Patel R. Mucormycosis and entomophthoramycosis: a review of the clinical manifestations, diagnosis and treatment. Clin Microbiol Infect 10 Suppl 1:31-47 (2004) doi:10.1111/j.1470-9465.2004.00843.x
